Caption: Metabolic overview of key pathways highlighted in this study. Figure created with BioRender.com
Paper: Increased Exercise Tolerance in G6PD African Variant Mice Driven by Metabolic Adaptations and Erythrophagocytosis. Francesca I. Cendali, et al. Antioxidants (Basel). 2025 Aug;14(8). PMC12382757, F7
Pathway figure: Metabolic overview of key pathways highlighted in this study
